Akap7 (MGI:MGI:1859150)
Organism: Mus musculus
Type: Gene Ontology causal activity model

Annotated activities:
- Akap7 acts causally upstream of or within intracellular protein localization [sequence orthology: PMID 9545239]
- Akap7 acts causally upstream of or within cell surface receptor protein serine/threonine kinase signaling pathway [sequence orthology: PMID 9545239]
- Akap7 has protein binding; input Prkar1a [physical interaction: PMID 12804576]
- Akap7 has protein kinase binding [direct assay: PMID 12804576]
Other statements:
- Akap7 (located in nucleus) [direct assay: PMID 12804576]